NAD salvage pathway III (to nicotinamide riboside)

Organisms with evidence: Escherichia coli str. K-12 substr. MG1655, Haemophilus influenzae, Saccharomyces cerevisiae, Salmonella enterica subsp. enterica serovar Typhimurium, Homo sapiens
Source: MetaCyc

Steps:
1. NADP+ + H2O => NAD+ + phosphate (EC 3.1.3.108; RXN-5822)
   enzyme: NADP+ phosphatase [Escherichia coli], encoded by phoA (b0383); located in periplasm (sensu Gram-negative Bacteria)
   enzyme: NADP phosphatase, gene not recorded
   enzyme: NADP phosphatase [Haemophilus influenzae], encoded by hel (HI_0693); cofactors: Cu2+; inhibited by EDTA, adenosine 5'-phosphorothioate, molybdate, vanadate
2. NAD+ + H2O => AMP + β-nicotinamide D-ribonucleotide + 2 H+ (EC 3.6.1.22; NADPYROPHOSPHAT-RXN)
   enzyme: NAD pyrophosphatase [Haemophilus influenzae], encoded by nadN (HI_0206); inhibited by ADP, AMP; located in periplasm (sensu Gram-negative Bacteria)
   enzyme: NAD pyrophosphatase, gene not recorded
   enzyme: NADH pyrophosphatase, gene not recorded (protein NADH pyrophosphatase 1)
   enzyme: NAD pyrophosphatase [Saccharomyces cerevisiae], encoded by NPY1
   enzyme: NAD pyrophosphatase [Salmonella enterica], encoded by pnuE; located in periplasm (sensu Gram-negative Bacteria)
3. β-nicotinamide D-ribonucleotide + H2O => 1-(β-D ribofuranosyl)nicotinamide + phosphate (EC 3.1.3.5; RXN-5841)
   enzyme: NMN 5'-nucleotidase [Haemophilus influenzae], encoded by hel (HI_0693)
   enzyme: β-nicotinamide D-ribonucleotide phosphohydrolase [Homo sapiens], encoded by NT5E (P21589)
   enzyme: NMN 5'-nucleotidase [Haemophilus influenzae], encoded by nadN (HI_0206); located in periplasm (sensu Gram-negative Bacteria)

Genes (6): phoA, hel, nadN, NPY1, pnuE, NT5E

Identifier: NAD-BIOSYNTHESIS-II
Synonyms: nicotinamide adenine dinucleotide salvage
Pathway class: NAD Biosynthesis
Linked pathways: 1-(β-D ribofuranosyl)nicotinamide -> NAD salvage pathway IV (from nicotinamide riboside)
Expected taxonomic range: Bacteria
Key reactions: NMN 5'-nucleotidase; NAD pyrophosphatase
